Pathway figure: The development of the auditory sense organ
Paper: Development of form and function in the mammalian cochlea. Michael C Kelly, et al. Curr Opin Neurobiol. ;19(4):395-401. PMC4158839, F2
Text mining of the figure suggests these Homo sapiens genes: HEY2, SPRY2, FGF8, SOX2, VANGL2, FZD3, DVL2

Caption: The development of the auditory sense organ. (A) The cochlear duct begins as an expansion of the ventral-most portion of the otocyst. Initial specifications of prosensory domain most likely begin as soon as the cochlear duct is recognizable. The prosensory domain is further restricted to a group of cells on the floor of the cochlea duct (shown with bracket) by the action of Sox2, Notch and Hedgehog (HH) signaling, and Lmx1a. Diagrams for the whole-mount cochlea (top) and the cross-section of the cochlea at this stage highlight the expression of Sox2 (yellow) in the prosensory domain. (B) The sensory precursor cells become postmitotic under the control of several cyclin-dependent kinase inhibitors, including p27. Cell cycle exit is initiated in the cells in the apical region and progresses toward the basal region, coinciding with the gradient of p27 onset in the cochlea. The arrow indicates the direction of onset of p27 and the gradient of cell cycle withdrawal along the longitudinal axis of the cochlear duct. (C) The first sign of differentiation within the postmitotic prosensory domain is the expression of the transcription factor Math1, which starts in the midbasal region and progresses toward both the apex and the base of the cochlea. There is also a second gradient along the medial-lateral axis of the cochlea from the inner to outer hair cells. The arrow indicates the longitudinal gradient of Math1 onset and hair cell differentiation. (D) Inductive and inhibitory signaling creates the correct cellular patterning of the organ of Corti. Much of this appears to be mediated by Notch signaling, which inhibits hair cell neighbors from adopting the same fate. Furthermore, the initial differentiation of the inner hair cells appears to direct the differentiation of other cells types, such as the Pillar cells (blue) through FGF8 and Hey2 in a Notch-independent manner. Sprouty 2 (SPY2) further restricts the differentiation of pillar cells. (E) During terminal differentiation and maturation, all cells in the organ of Corti coordinate their cellular morphologies under the regulation of the planar cell polarity (PCP) signaling pathway, which, in part, involves the asymmetric distribution of a core set of proteins (some examples are shown). The result of PCP signaling in the ear can be most clearly observed by the uniform orientation of the ‘V’-shaped hair bundles on the apical surfaces of hair cells. In mice, late embryonic and early postnatal hair cell and supporting cell types all undergo morphological and maturational changes that ultimately result in a highly sensitive sensory structure that is functional by two weeks after birth.
